MNXR105897: Y+LAT2 Utilized transport

Reaction: Na(+) [side 1] + L-homoserine [side 1] + L-citrulline [side 2] = Na(+) [side 2] + L-homoserine [side 2] + L-citrulline [side 1]
Mass and charge balanced. Transport between compartments.
Compounds:
- Na(+) (MNXM27; chebi:29101), Na, charge 1, SMILES [Na+]
- L-homoserine (MNXM353; chebi:57476), C4H9NO3, charge 0, SMILES [NH3+][C@@H](CCO)C(=O)[O-]
- L-citrulline (MNXM732471; chebi:57743), C6H13N3O3, charge 0, SMILES NC(=O)NCCC[C@H]([NH3+])C(=O)[O-]

The same reaction in each source database:
- BiGG r1986 (Y+LAT2 Utilized transport): L-Homoserine [cytosol] + Sodium [cytosol] + L-Citrulline [extracellular] = L-Citrulline [cytosol] + L-Homoserine [extracellular] + Sodium [extracellular]
